1-3-D-xylooligosaccharides (cpd21749) in ModelSEED biochemistry

formula C15H24O13R2, charge 0; SMILES *O[C@@H]1OC[C@@H](O)[C@H](O[C@@H]2OC[C@@H](O)[C@H](O[C@@H]3OC[C@@H](O)[C@H](O*)[C@H]3O)[C@H]2O)[C@H]1O

Synonyms: a (1->3)-beta-D-xylan oligosaccharide

MetaCyc 1-3-D-xylooligosaccharides

Formed in:
- 13-BETA-D-XYLANS <=> 1-3-D-xylooligosaccharides (rxn17954, EC 3.2.1.32)
Consumed in:
- H2O + 1-3-D-xylooligosaccharides <=> beta-D-Xylose (rxn17987, EC 3.2.1.72)